LASP1 (LIM and SH3 protein 1)
Signalling relations curated in SPIKE. Organism: Homo sapiens.

Upstream: ATM regulates (effect not stated) LASP1 by phosphorylation [Matsuoka 2007, PMID 17525332]
Upstream: MYC inhibits (-) LASP1 by transcription regulation. MYC putative target genes [Zeller 2006, PMID 17093053]
Upstream: ABL1 inhibits (-) LASP1 by phosphorylation [Lin 2004, PMID 15138294] [Colicelli 2010, PMID 20841568]
Interacts with: FHL3 (IP) [PMID 16189514]; TRIP13 (IP) [PMID 16189514]; ACTC1 (IP) [PMID 16189514]; DAZAP2 (Y2H) [PMID 19060904]; PLSCR1 (IP) [PMID 16189514, 16713569]; MDFI (IP) [PMID 16189514, 16713569]